# IL2RG
Organism: Homo sapiens

Complexes listed under this subunit:
IL4 x2, IL2RG x2 [PDB; PDB:3qb7]
IL2RB x12, IL2RG x12, IL2 x12 [PDB; PDB:5m5e, PDB:3qaz]
IL2_receptor_I: IL2RB, IL2RG [CellChatDB, CellPhoneDB, Cellinker]
IL2RA, IL2RB, IL2RG [CellChatDB, Cellinker, Guide2Pharma, ICELLNET; PMID 15546386]
IL2RB, IL2RG, IL15RA [CellChatDB, Guide2Pharma, ICELLNET; PMID 8026467, 15546386, 19710453]
IL7_receptor: IL7R, IL2RG [CellChatDB, CellPhoneDB, Cellinker, Guide2Pharma, ICELLNET; PMID 15546386]
IL9_receptor: IL2RG, IL9R [CellChatDB, CellPhoneDB, Cellinker, Guide2Pharma, ICELLNET; PMID 15546386]
IL21_receptor: IL2RG, IL21R [CellChatDB, CellPhoneDB, Cellinker, Guide2Pharma, ICELLNET; PMID 11016959]
IL4_receptor: IL4R, IL2RG [CellChatDB, CellPhoneDB, Cellinker, Guide2Pharma, ICELLNET; PMID 15546386, 7795521]
Interleukin-21 receptor-ligand complex: IL2RG x3, IL21 x4, IL21R x4 [ComplexPortal, PDB; PMID 22235133, 20167599, 37339051, 14755292, 36811452, 17938255; PDB:8ENT, PDB:3TGX, PDB:8ent]
Interleukin-7 sIL7RA-IL2RG receptor-ligand potentiating complex: IL7, IL7R, IL2RG [ComplexPortal; PMID 17259970, 36142322, 9843216, 34925323, 23610432, 14755292, 19141282, 31745336, 33728276; PDB:3DI3, PDB:3DI2]
IL15_receptor: IL2RB, IL2RG, IL15, IL15RA [CFinder, CellPhoneDB, Compleat, ComplexPortal, PDB; PMID 11418660, 23104097, 17643103, 37251333, 14755292, 37153603, 10627470, 16815076; PDB:4gs7, PDB:2Z3R, PDB:4GS7, PDB:2Z3Q]
IL4-IL4R-IL2RG complex: IL4, IL4R, IL2RG [CORUM, Compleat, ComplexPortal, PDB; PMID 29416367, 23103943, 33062619, 35163035, 33088684, 8266078, 14755292, 22098734, 18243101, 32139893; PDB:3BPL, PDB:1IAR, PDB:6oel, PDB:3bpl]
IL2_receptor_HA: IL2RA x2, IL2RB x2, IL2RG x2, IL2 x2 [CellPhoneDB, ComplexPortal, PDB; PMID 38037265, 15933202, 29677473, 23104097, 16477002, 32619646, 14755292, 22446627, 16293754; PDB:2erj, PDB:2B5I, PDB:2b5i, PDB:2ERJ, PDB:3QAZ, PDB:1Z92]